MNXR169880: hydroxyproline dehydrogenase

Reaction: (3R,5S)-1-pyrroline-3-hydroxy-5-carboxylate (MNXM1372469) + H(+) (MNXM1) + a quinol (MNXM56807) = trans-4-hydroxy-L-proline (MNXM736064) + a quinone (MNXM740099)
Mass and charge balanced.
Compounds:
- (3R,5S)-1-pyrroline-3-hydroxy-5-carboxylate (MNXM1372469; chebi:62612), C5H6NO3, charge -1, SMILES O=C([O-])[C@@H]1C[C@@H](O)C=N1
- H(+) (MNXM1; mnx:PROTON), H, charge 1, SMILES [H+]
- a quinol (MNXM56807; chebi:24646), C6H2O2*4, charge 0, SMILES [*]C1=C([*])C(O)=C([*])C([*])=C1O
- trans-4-hydroxy-L-proline (MNXM736064; chebi:58375), C5H9NO3, charge 0, SMILES O=C([O-])[C@@H]1C[C@@H](O)C[NH2+]1
- a quinone (MNXM740099; chebi:132124), C6O2*4, charge 0, SMILES [*]C1=C([*])C(=O)C([*])=C([*])C1=O
EC numbers: 1.5.5.3 (hydroxyproline dehydrogenase)

The same reaction in each source database:
- Rhea 52512: trans-4-hydroxy-L-proline + a quinone = (3R,5S)-1-pyrroline-3-hydroxy-5-carboxylate + a quinol + H(+)
